Reaction: ATP + GSKalpha peptide <-> ADP + phosphorylated GSKalpha peptide (SABIO-RK)

Homo sapiens: non-specific serine/threonine protein kinase (EC 2.7.11.1).
  GSKalpha peptide + ATP => ADP + phosphorylated GSKalpha peptide; rate law Inhibition; pH 7.5, 22 °C; concentration(unknown compound) 3.3e-10 M, concentration(ATP) 5e-05 M, concentration(GSKalpha peptide) 1e-05 M, Ki(GSK690693) 1e-09 M
  ATP + GSKalpha peptide => phosphorylated GSKalpha peptide + ADP; rate law Inhibition; pH 7.5, 22 °C; concentration(unknown compound) 1e-09 M, concentration(GSK690693) 1e-05 M, concentration(ATP) 5e-05 M, Ki(GSK690693) 4e-09 M
  GSKalpha peptide + ATP => phosphorylated GSKalpha peptide + ADP; rate law Inhibition; pH 7.5, 22 °C; Ki(GSK690693) 1.3e-08 M, concentration(unknown compound) 2e-10 M, concentration(GSK690693) 1e-05 M, concentration(ATP) 5e-05 M
Homo sapiens: non-specific serine/threonine protein kinase (EC 2.7.11.1), AKT1 (P31749). Source: Aminofurazans as potent inhibitors of AKT kinase (PMID 19179070).
  GSKalpha peptide + ATP => ADP + phosphorylated GSKalpha peptide; inhibited by GSK690693; rate law Inhibition; pH 7.5, 22 °C; concentration(unknown compound) 3.3e-10 M, Ki(GSK690693) 1e-09 M, concentration(ATP) 5e-05 M, concentration(GSKalpha peptide) 1e-05 M
  GSKalpha peptide + ATP => phosphorylated GSKalpha peptide + ADP; inhibited by 4-{2-(4-Amino-1,2,5-oxadiazol-3-yl)-6-[2-aminoethoxy]-1-ethyl-1H-imidazo[4,5-c]pyridin-4-yl}-2-methyl-3-butyn-2-ol; rate law Inhibition; pH 7.5, 22 °C; concentration(ATP) 5e-05 M, concentration(GSKalpha peptide) 1e-05 M, Ki(4-{2-(4-Amino-1,2,5-oxadiazol-3-yl)-6-[2-aminoethoxy]-1-ethyl-1H-imidazo[4,5-c]pyridin-4-yl}-2-methyl-3-butyn-2-ol) 6e-09 M, concentration(unknown compound) 3.3e-10 M
  GSKalpha peptide + ATP => ADP + phosphorylated GSKalpha peptide; inhibited by 4-{2-(4-Amino-1,2,5-oxadiazol-3-yl)-6-[3-aminopropoxy]-1-ethyl-1H-imidazo[4,5-c]pyridin-4-yl}-2-methyl-3-butyn-2-ol; rate law Inhibition; pH 7.5, 22 °C; Ki(4-{2-(4-Amino-1,2,5-oxadiazol-3-yl)-6-[3-aminopropoxy]-1-ethyl-1H-imidazo[4,5-c]pyridin-4-yl}-2-methyl-3-butyn-2-ol) 1.15e-07 M, concentration(unknown compound) 3.3e-10 M, concentration(ATP) 5e-05 M, concentration(GSKalpha peptide) 1e-05 M
  ATP + GSKalpha peptide => ADP + phosphorylated GSKalpha peptide; inhibited by 4-{2-(4-Amino-1,2,5-oxadiazol-3-yl)-6-[(2R)-2-amino-3-phenylpropoxy]-1-ethyl-1H-imidazo[4,5-c]pyridin-4-yl}-2-methyl-3-butyn-2-ol; rate law Inhibition; pH 7.5, 22 °C; Ki(4-{2-(4-Amino-1,2,5-oxadiazol-3-yl)-6-[(2R)-2-amino-3-phenylpropoxy]-1-ethyl-1H-imidazo[4,5-c]pyridin-4-yl}-2-methyl-3-butyn-2-ol) 2e-10 M, concentration(ATP) 5e-05 M, concentration(unknown compound) 3.3e-10 M, concentration(GSKalpha peptide) 1e-05 M
  ATP + GSKalpha peptide => ADP + phosphorylated GSKalpha peptide; inhibited by 4-{2-(4-Amino-1,2,5-oxadiazol-3-yl)-6-[(1R)-1-phenyl-2-aminoethoxy]-1-ethyl-1H-imidazo[4,5-c]pyridin-4-yl}-2-methyl-3-butyn-2-ol; rate law Inhibition; pH 7.5, 22 °C; concentration(ATP) 5e-05 M, concentration(GSKalpha peptide) 1e-05 M, Ki(4-{2-(4-Amino-1,2,5-oxadiazol-3-yl)-6-[(1R)-1-phenyl-2-aminoethoxy]-1-ethyl-1H-imidazo[4,5-c]pyridin-4-yl}-2-methyl-3-butyn-2-ol) 4e-10 M, concentration(unknown compound) 3.3e-10 M
  ATP + GSKalpha peptide => ADP + phosphorylated GSKalpha peptide; inhibited by 4-{2-(4-Amino-1,2,5-oxadiazol-3-yl)-6-[(1S)-1-phenyl-2-aminoethoxy]-1-ethyl-1H-imidazo[4,5-c]pyridin-4-yl}-2-methyl-3-butyn-2-ol; rate law Inhibition; pH 7.5, 22 °C; concentration(ATP) 5e-05 M, concentration(unknown compound) 3.3e-10 M, concentration(GSKalpha peptide) 1e-05 M, Ki(4-{2-(4-Amino-1,2,5-oxadiazol-3-yl)-6-[(1S)-1-phenyl-2-aminoethoxy]-1-ethyl-1H-imidazo[4,5-c]pyridin-4-yl}-2-methyl-3-butyn-2-ol) 3e-09 M
  GSKalpha peptide + ATP => ADP + phosphorylated GSKalpha peptide; inhibited by 4-{2-(4-Amino-1,2,5-oxadiazol-3-yl)-6-[(1S)-1-phenyl-3-aminopropoxy]-1-ethyl-1H-imidazo[4,5-c]pyridin-4-yl}-2-methyl-3-butyn-2-ol; rate law Inhibition; pH 7.5, 22 °C; concentration(GSKalpha peptide) 1e-05 M, concentration(ATP) 5e-05 M, Ki(4-{2-(4-Amino-1,2,5-oxadiazol-3-yl)-6-[(1S)-1-phenyl-3-aminopropoxy]-1-ethyl-1H-imidazo[4,5-c]pyridin-4-yl}-2-methyl-3-butyn-2-ol) 2e-10 M, concentration(unknown compound) 3.3e-10 M
  ATP + GSKalpha peptide => phosphorylated GSKalpha peptide + ADP; inhibited by 4-{2-(4-Amino-1,2,5-oxadiazol-3-yl)-6-[(1R)-1-phenyl-3-aminopropoxy]-1-ethyl-1H-imidazo[4,5-c]pyridin-4-yl}-2-methyl-3-butyn-2-ol; rate law Inhibition; pH 7.5, 22 °C; concentration(ATP) 5e-05 M, Ki(4-{2-(4-Amino-1,2,5-oxadiazol-3-yl)-6-[(1R)-1-phenyl-3-aminopropoxy]-1-ethyl-1H-imidazo[4,5-c]pyridin-4-yl}-2-methyl-3-butyn-2-ol) 1.9e-09 M, concentration(GSKalpha peptide) 1e-05 M, concentration(unknown compound) 3.3e-10 M
Homo sapiens: non-specific serine/threonine protein kinase (EC 2.7.11.1), AKT2 (P31751). Source: Aminofurazans as potent inhibitors of AKT kinase (PMID 19179070).
  ATP + GSKalpha peptide => ADP + phosphorylated GSKalpha peptide; inhibited by GSK690693; rate law Inhibition; pH 7.5, 22 °C; Ki(GSK690693) 4e-09 M, concentration(GSKalpha peptide) 1e-05 M, concentration(ATP) 5e-05 M, concentration(unknown compound) 1e-09 M
  ATP + GSKalpha peptide => phosphorylated GSKalpha peptide + ADP; inhibited by 4-{2-(4-Amino-1,2,5-oxadiazol-3-yl)-6-[2-aminoethoxy]-1-ethyl-1H-imidazo[4,5-c]pyridin-4-yl}-2-methyl-3-butyn-2-ol; rate law Inhibition; pH 7.5, 22 °C; Ki(4-{2-(4-Amino-1,2,5-oxadiazol-3-yl)-6-[2-aminoethoxy]-1-ethyl-1H-imidazo[4,5-c]pyridin-4-yl}-2-methyl-3-butyn-2-ol) 3.9e-08 M, concentration(unknown compound) 1e-09 M, concentration(GSKalpha peptide) 1e-05 M, concentration(ATP) 5e-05 M
  ATP + GSKalpha peptide => ADP + phosphorylated GSKalpha peptide; inhibited by 4-{2-(4-Amino-1,2,5-oxadiazol-3-yl)-6-[3-aminopropoxy]-1-ethyl-1H-imidazo[4,5-c]pyridin-4-yl}-2-methyl-3-butyn-2-ol; rate law Inhibition; pH 7.5, 22 °C; concentration(ATP) 5e-05 M, concentration(GSKalpha peptide) 1e-05 M, Ki(4-{2-(4-Amino-1,2,5-oxadiazol-3-yl)-6-[3-aminopropoxy]-1-ethyl-1H-imidazo[4,5-c]pyridin-4-yl}-2-methyl-3-butyn-2-ol) 6.46e-07 M, concentration(unknown compound) 1e-09 M
  ATP + GSKalpha peptide => ADP + phosphorylated GSKalpha peptide; inhibited by 4-{2-(4-Amino-1,2,5-oxadiazol-3-yl)-6-[(2R)-2-amino-3-phenylpropoxy]-1-ethyl-1H-imidazo[4,5-c]pyridin-4-yl}-2-methyl-3-butyn-2-ol; rate law Inhibition; pH 7.5, 22 °C; concentration(ATP) 5e-05 M, concentration(unknown compound) 1e-09 M, concentration(GSKalpha peptide) 1e-05 M, Ki(4-{2-(4-Amino-1,2,5-oxadiazol-3-yl)-6-[(2R)-2-amino-3-phenylpropoxy]-1-ethyl-1H-imidazo[4,5-c]pyridin-4-yl}-2-methyl-3-butyn-2-ol) 2e-09 M
  ATP + GSKalpha peptide => phosphorylated GSKalpha peptide + ADP; inhibited by 4-{2-(4-Amino-1,2,5-oxadiazol-3-yl)-6-[(1R)-1-phenyl-2-aminoethoxy]-1-ethyl-1H-imidazo[4,5-c]pyridin-4-yl}-2-methyl-3-butyn-2-ol; rate law Inhibition; pH 7.5, 22 °C; concentration(GSKalpha peptide) 1e-05 M, concentration(unknown compound) 1e-09 M, concentration(ATP) 5e-05 M, Ki(4-{2-(4-Amino-1,2,5-oxadiazol-3-yl)-6-[(1R)-1-phenyl-2-aminoethoxy]-1-ethyl-1H-imidazo[4,5-c]pyridin-4-yl}-2-methyl-3-butyn-2-ol) 5e-09 M
  ATP + GSKalpha peptide => phosphorylated GSKalpha peptide + ADP; inhibited by 4-{2-(4-Amino-1,2,5-oxadiazol-3-yl)-6-[(1S)-1-phenyl-2-aminoethoxy]-1-ethyl-1H-imidazo[4,5-c]pyridin-4-yl}-2-methyl-3-butyn-2-ol; rate law Inhibition; pH 7.5, 22 °C; concentration(ATP) 5e-05 M, Ki(4-{2-(4-Amino-1,2,5-oxadiazol-3-yl)-6-[(1S)-1-phenyl-2-aminoethoxy]-1-ethyl-1H-imidazo[4,5-c]pyridin-4-yl}-2-methyl-3-butyn-2-ol) 1.7e-08 M, concentration(GSKalpha peptide) 1e-05 M, concentration(unknown compound) 1e-09 M
  ATP + GSKalpha peptide => ADP + phosphorylated GSKalpha peptide; inhibited by 4-{2-(4-Amino-1,2,5-oxadiazol-3-yl)-6-[(1S)-1-phenyl-3-aminopropoxy]-1-ethyl-1H-imidazo[4,5-c]pyridin-4-yl}-2-methyl-3-butyn-2-ol; rate law Inhibition; pH 7.5, 22 °C; Ki(4-{2-(4-Amino-1,2,5-oxadiazol-3-yl)-6-[(1S)-1-phenyl-3-aminopropoxy]-1-ethyl-1H-imidazo[4,5-c]pyridin-4-yl}-2-methyl-3-butyn-2-ol) 1e-09 M, concentration(ATP) 5e-05 M, concentration(GSKalpha peptide) 1e-05 M, concentration(unknown compound) 1e-09 M
  ATP + GSKalpha peptide => phosphorylated GSKalpha peptide + ADP; inhibited by 4-{2-(4-Amino-1,2,5-oxadiazol-3-yl)-6-[(1R)-1-phenyl-3-aminopropoxy]-1-ethyl-1H-imidazo[4,5-c]pyridin-4-yl}-2-methyl-3-butyn-2-ol; rate law Inhibition; pH 7.5, 22 °C; concentration(ATP) 5e-05 M, concentration(unknown compound) 1e-09 M, Ki(4-{2-(4-Amino-1,2,5-oxadiazol-3-yl)-6-[(1R)-1-phenyl-3-aminopropoxy]-1-ethyl-1H-imidazo[4,5-c]pyridin-4-yl}-2-methyl-3-butyn-2-ol) 1.05e-07 M, concentration(GSKalpha peptide) 1e-05 M